Caption: Juxtacrine Notch signaling may play a role at different stages of macrophage involvement in CAVD development. In CAVD, monocytes infiltrate valve tissues due to reduced integrity of VECs and then turn into naive macrophages M0. The reduction in VECs integrity occurs due to mechanical stress and loss of cell–cell Notch contacts after Notch receptor glycosylation observed in inflammatory conditions. In addition to monocytes and other immune cells, low-density lipoproteins (LDLs) also infiltrate the valve and act as osteogenic provocateurs in various ways. LDLs can activate TLRs in macrophages, which in turn induce the expression of Notch receptors and ligands, including Jagged1, Dll1, and Dll4. Activation of the Notch pathway in macrophages can lead to their differentiation into pro-inflammatory M1 phenotype and impact CAVD progression. Furthermore, VECs can induce macrophage M1 transition by losing the Notch4 receptor (while Notch1-3 remain expressed) and increasing the production of Dll4 by both VECs and immune cells. M1 macrophages express cytokines that promote inflammation and influence the osteogenic differentiation of resident valve cells. These cytokines can regulate the Notch signaling pathway by increasing the expression of NOTCH1, potentially in VICs as well. Dysregulation of Notch signaling, in turn, stimulates VICs to differentiate into myofibroblast-like cells or osteoblast-like cells. However, it is still unclear whether direct contact between macrophages and VICs via Notch receptors and ligands occurs in CAVD
Paper: Macrophages in Calcific Aortic Valve Disease: Paracrine and Juxtacrine Disease Drivers. Polina Klauzen, et al. Biomolecules. 2024 Dec;14(12). PMC11673549, F2
Pathway figure: Juxtacrine Notch signaling may play a role at different stages of macrophage involvement in CAVD development
